Schematic pathways of aliphatic, indolic and aromatic GSL biosynthesis in the Brassicaceae family plants
Vernalization attenuates age-dependent decline of glucosinolates in cabbage (Brassica oleracea ssp. capitata) through coordinated transcriptomic and metabolomic reprogramming. Heewon Moon, et al. BMC Plant Biol. 2026;26(NA). PMC12990643, F1

Schematic pathways of aliphatic, indolic and aromatic GSL biosynthesis in the Brassicaceae family plants. The ‘side-chain elongation’ process is represented within the green box located between aromatic and aliphatic GSL pathway, which is common to the aliphatic and aromatic GSL pathway. White box indicates the individual compound catalyzed by metabolic enzymes (indicated with blue letters) in each step. Total 11 GSL compounds were detected in this study and presented with yellow boxes, whereas undetected GSLs are indicated with white color boxes. Arrows represent direction of pathways for aliphatic, indolic, and aromatic GSL biosynthesis, respectively. Asterisk (*) Indicates that those genes and/or enzymes were characterized in heterologous systems, not in native species. Progoitrin (PGT); Glucoraphanin (GRA); Sinigrin (SIN); Glucoalyssin (GAS); Gluconapin (GNP); 4-Hydroxyglucobrassicin (4-HGB); Glucoerucin (GER); Glucobrassicin (GBS); 4-Methoxyglucobrassicin (4-MTGB); Gluconasturtiin (GNT); Neoglucobrassicin (NGB)

Automatic matches of the figure's words to Homo sapiens gene names (unchecked): BAK1
